1-isoquinolin-5-yl-3-(4-trifluoromethyl-benzyl)-urea
organism not stated, Comparative Toxicogenomics Database, MeSH C503120

Interactions in context:
- 1-isoquinolin-5-yl-3-(4-trifluoromethyl-benzyl)-urea binds to and results in decreased activity of TRPV1 protein (PMID 18755179)
